Orsellinate (cpd01265) in ModelSEED biochemistry

formula C8H7O4, charge -1, mass 167.0; SMILES Cc1cc(O)cc(O)c1C(=O)[O-]; InChIKey AMKYESDOVDKZKV-UHFFFAOYSA-M

Synonyms: 2,4-Dihydroxy-6-methylbenzoate; 2,4-Dihydroxy-6-methylbenzoic acid; 2,4-dihydroxy-6-methylbenzoate; 2,4-dihydroxy-6-methylbenzoic acid; 4,6-Dihydroxy-o-toluic acid; 4,6-dihydroxy-o-toluic acid; o-orsellinic acid; o-Orsellinic acid

KEGG C01839; MetaCyc CPD-47; ChEBI 16162

Formed in:
- H2O + Lecanoric acid => H+ + 2 Orsellinate (rxn00041, EC 3.1.1.40)
- Acetyl-CoA + 2 H+ + 3 Malonyl-CoA => 4 CoA + 3 CO2 + Orsellinate (rxn44495)
- H2O + Orsellinyl-ArmB <=> H+ + Orsellinate + ACP (rxn46859)
- 2 H2O + gyrophorate => 2 H+ + 3 Orsellinate (rxn58734)
- H2O + orsellinoyl-[pks] <=> H+ + Orsellinate + Polyketide-ACP-Proteins (rxn58938)
- H2O + evernate => H+ + Orsellinate + 3-methylorsellinate (rxn59827)
- 2 H2O + umbilicarate => 2 H+ + 2 Orsellinate + 2-O-methylorsellinate (rxn60594)
Consumed in:
- H+ + Orsellinate => CO2 + Orcinol (rxn02032, EC 4.1.1.58)
- Farnesyldiphosphate + Orsellinate => PPi + ilicicolinate B (rxn55378)